Pathway: AMP biosynthesis via de novo pathway
Organism: Escherichia coli (strain UTI89 / UPEC)

Class: Purine metabolism

Sub-pathway: AMP from IMP
Step 1 of 2: Adenylosuccinate synthetase, gene purA (UTI89_C4777), UniProt Q1R383, EC 6.3.4.4
  IMP + L-aspartate + GTP = N(6)-(1,2-dicarboxyethyl)-AMP + GDP + phosphate + 2 H(+) [RHEA:15753]
  Cofactors: Mg(2+)
  Location: Cytoplasm
  Evidence for the pathway: by sequence model
